EVI5L (ecotropic viral integration site 5-like)
Signalling relations curated in SPIKE. Organism: Homo sapiens.

- Interacts with: NUDT18 (Y2H) [PMID 17145710]